Complex: Platelet-derived growth factor AB complex
Organism: Mus musculus
Complex Portal accession: CPX-2900
Also called: PDGF-AB heterodimer; PDGF-AB complex; Platelet-derived growth factor AB heterodimer
Assembly: Heterodimer

A- and B-chain of the platelet-derived growth factor (PDGF). Binds to and activates PDGF receptor alpha (PDGFRalpha, P26618) and beta (PDGFRbeta, P05622) subunits by inducing receptor dimerisation and tyrosine phosphorylation. Is a potent mitogen for cells of mesenchymal origin. Plays an essential role in the regulation of embryonic development, cell proliferation, cell migration, survival and chemotaxis. Plays an important role in wound healing.

Properties: Binds to PDGF receptor alpha and beta homo- and heterodimers (CPX-2901, CPX-2904, CPX-2903). Assembled into disulphide-linked dimers in the endoplasmic reticulum as inactive precursors. Proteolytic processing is necessary for activation and biological function in the exocytic pathway.

Gene Ontology: platelet-derived growth factor receptor signaling pathway (GO:0048008); platelet-derived growth factor receptor binding (GO:0005161); platelet-derived growth factor complex (GO:1990265); growth factor activity (GO:0008083)

Components:
- Pdgfa (Platelet-derived growth factor subunit A, UniProt P20033), 1 copy
- Pdgfb (Platelet-derived growth factor subunit B, UniProt P31240), 1 copy

Evidence: biological system reconstruction evidence based on orthology evidence used in manual assertion (ECO:0005544)
References: PMID 15207811, PMID 8440729